Organism: Homo sapiens

Regulation collected from pathway and interaction resources:
- PRKACA (cAMP-dependent protein kinase catalytic subunit alpha) activates [this gene product] [HPRD, HPRD-phos, PhosphoPoint, PhosphoSite, SIGNOR, iPTMnet, phosphoELM; PMID 10969067]
- Signalling regulators without a cited paper, each acts on [this gene product]: PRKX, PRKY [HPRD, PhosphoSite, phosphoELM]
- AR (Androgen receptor) regulates transcription of [this gene product] [HTRIdb; PMID 20610535]
- Transcription factors without a cited paper, each regulates transcription of [this gene product]: E2F4 [ARACNe-GTEx, PAZAR, RegNetwork, TRED, DoRothEA confidence A]
- Phosphorylation at Ser643 by PRKACA [HPRD, KEA, PhosphoSite, SIGNOR, phosphoELM; PMID 10969067]; PRKX [HPRD, PhosphoSite, phosphoELM]; PRKY [HPRD, PhosphoSite, phosphoELM]
- Binding partners, no direction known: MPHOSPH6 [HPRD, SPIKE; PMID 15231747, 16189514]; PALS2 [HPRD, SPIKE; PMID 15231747]

Intercellular roles and location: extracellular, intracellular

Target: THOP1
Identifier: P52888
Protein name: Thimet oligopeptidase